The Eros Chaperone Protein (Eros) Family (TC 8.A.141)
=====================================================

Transporter Classification Database family. Class 8: Accessory Factors Involved in Transport; subclass 8.A: Auxiliary transport proteins.

The Eros Chaperone Protein (Eros) Family In response to extracellular ATP, the purinergic receptor P2X7 mediates various biological processes, including phosphatidylserine (PtdSer) exposure, phospholipid scrambling, dye uptake, ion transport, and interleukin (IL)-1beta production. A transmembrane protein, 'Essential for reactive oxygen species' (Eros) is a necessary protein for P2X7 expression (Ryoden et al. 2020). An Eros-null mouse T cell line lost the ability to expose PtdSer, to scramble phospholipids, and to internalize a dye, YO-PRO-1, and Ca2+. The eros-null mutation abolished the ability of macrophages to secrete IL-1beta in response to ATP. Eros is localized to the endoplasmic reticulum and functions as a chaperone for NADPH oxidase components. Similarly, Eros at the endoplasmic reticulum transiently associates with P2X7 to promote the formation of a stable homotrimeric complex of P2X7. Thus, Eros acts as a chaperone not only for NADPH oxidase, but also for P2X7, and it contributes to the innate immune reaction (Ryoden et al. 2020).